Left side:
- (E)-hept-2-enal: CHEBI:143912; formula C7H12O, charge 0; SMILES CCCC/C=C/C=O
- NADP(+) [NADP(3−)]: CHEBI:58349; formula C21H25N7O17P3, charge -3; SMILES NC(=O)c1ccc[n+]([C@@H]2O[C@H](COP(=O)([O-])OP(=O)([O-])OC[C@H]3O[C@@H](n4cnc5c(N)ncnc54)[C@H](OP(=O)([O-])[O-])[C@@H]3O)[C@@H](O)[C@H]2O)c1
- H2O [water]: CHEBI:15377; formula H2O, charge 0; SMILES O
Right side:
- (E)-hept-2-enoate: CHEBI:143913; formula C7H11O2, charge -1; SMILES CCCC/C=C/C(=O)[O-]
- NADPH [NADPH(4−)]: CHEBI:57783; formula C21H26N7O17P3, charge -4; SMILES NC(=O)C1=CN([C@@H]2O[C@H](COP(=O)([O-])OP(=O)([O-])OC[C@H]3O[C@@H](n4cnc5c(N)ncnc54)[C@H](OP(=O)([O-])[O-])[C@@H]3O)[C@@H](O)[C@H]2O)C=CC1
- 2 x H(+) [hydron]: CHEBI:15378; formula H, charge 1; SMILES [H+]
Reaction SMILES (left to right): CCCC/C=C/C=O.NC(=O)C1=CC=C[N+]([C@@H]2O[C@H](COP(=O)([O-])OP(=O)([O-])OC[C@H]3O[C@@H](N4C=NC5=C4N=CN=C5N)[C@H](OP(=O)([O-])[O-])[C@@H]3O)[C@@H](O)[C@H]2O)=C1.[H]O[H]>>CCCC/C=C/C(=O)[O-].NC(=O)C1=CN([C@@H]2O[C@H](COP(=O)([O-])OP(=O)([O-])OC[C@H]3O[C@@H](N4C=NC5=C4N=CN=C5N)[C@H](OP(=O)([O-])[O-])[C@@H]3O)[C@@H](O)[C@H]2O)C=CC1.[H+].[H+]
Status: approved, chemically balanced.

Enzymes curated in Swiss-Prot (1 proteins, 1 organisms):
- Tanacetum cinerariifolium (Dalmatian daisy) (Chrysanthemum cinerariifolium): ALDH1, Aldehyde dehydrogenase 1 (A0A2I7G3B0; physiological direction left-to-right; experimental; PMID:29122986)

Literature: PMID:29122986

These participants make up RHEA:60720: (E)-hept-2-enal + NADP(+) + H2O = (E)-hept-2-enoate + NADPH + 2 H(+)
Gene Ontology function: GO:0033721 aldehyde dehydrogenase (NADP+) activity
Specific form of: a medium-chain fatty aldehyde + NADP(+) + H2O = a medium-chain fatty acid + NADPH + 2 H(+) (RHEA:80815)
